# Carnitine O-palmitoyltransferase 1 (Carnitine O-acetyltransferase YAT2, YAT2, UniProt P40017)

Organism: Saccharomyces cerevisiae S288C
EC: 2.3.1.7
Copies in the complex: 6

## Reactions catalysed
Palmityl-CoA + L-Carnitine <=> L-Palmitoylcarnitine + Coenzyme A

## Function
Involved in the shutteling of acetyl-CoA in the cell.